Regulon: IscR regulon
Organism: Methylotenera mobilis JLW8
Source: RegPrecise 3
Regulator type: Transcription factor
Regulation mode: activator (repressor)
Size: 3 genes in 1 operons
Method: comparative genomics reconstruction; positions are relative to the first gene's start codon
Biological process: Iron-sulfur cluster biogenesis
Effector: Iron-sulfur cluster redox state
Regulator family: Rrf2
Regulator locus tag: Mmol_1671
Regulog: IscR - Various betaproteobacteria

Regulated operons:
- iscR-iscS1-iscS2. Site: ATAGTTGACTAAAATTGTAAGGAAT at -70 (score 6.3). Genes: iscR (Mmol_1671): Iron-sulfur cluster regulator IscR; iscS1 (Mmol_1672): Cysteine desulfurase (EC 2.8.1.7), IscS subfamily; iscS2 (Mmol_1673): Cysteine desulfurase (EC 2.8.1.7), IscS subfamily.
